Organism: Saccharolobus islandicus (strain M.14.25 / Kamchatka #1) (Sulfolobus islandicus)

Sub-pathway: L-alpha-aminoadipate from 2-oxoglutarate
Step 1 of 5: Homocitrate synthase, gene M1425_1245, UniProt C3MYM1, EC 2.3.3.14
  acetyl-CoA + 2-oxoglutarate + H2O => (2R)-homocitrate + CoA + H(+) [RHEA:12929]
  Cofactors: Mg(2+), Mn(2+)
  Evidence for the pathway: by similarity

Sub-pathway: L-lysine from L-alpha-aminoadipate (Thermus route)
Step 2 of 5: [LysW]-aminoadipate/[LysW]-glutamate kinase, gene lysZ (M1425_1983), UniProt C3MYU1, EC 2.7.2.17, 2.7.2.19
  [amino-group carrier protein]-C-terminal-N-(1,4-dicarboxybutan-1-yl)-L-glutamine + ATP = [amino-group carrier protein]-C-terminal-N-(1-carboxy-5-phosphooxy-5-oxopentan-1-yl)-L-glutamine + ADP [RHEA:41944]
  [amino-group carrier protein]-C-terminal-gamma-(L-glutamyl)-L-glutamate + ATP = [amino-group carrier protein]-C-terminal-gamma-(5-phospho-L-glutamyl)-L-glutamate + ADP [RHEA:52632]
  Location: Cytoplasm
  Evidence for the pathway: by sequence model
Step 5 of 5: [LysW]-lysine/[LysW]-ornithine hydrolase, gene lysK (M1425_1978), UniProt C3MYT6, EC 3.5.1.130, 3.5.1.132
  [amino-group carrier protein]-C-terminal-gamma-(L-lysyl)-L-glutamate + H2O = [amino-group carrier protein]-C-terminal-L-glutamate + L-lysine [RHEA:48684]
  [amino-group carrier protein]-C-terminal-gamma-(L-ornithyl)-L-glutamate + H2O = [amino-group carrier protein]-C-terminal-L-glutamate + L-ornithine [RHEA:52676]
  Cofactors: Zn(2+), Co(2+)
  Location: Cytoplasm
  Evidence for the pathway: by sequence model

Pathway: L-lysine biosynthesis via AAA pathway (amino-acid biosynthesis) in Saccharolobus islandicus (strain M.14.25 / Kamchatka #1) (Sulfolobus islandicus).
